# WASH complex, variant WASHC1/WASHC2C
Organism: Homo sapiens
Complex Portal accession: CPX-1163
Also called: WASP and Scar homologue complex; WASH regulatory complex; SHRC

Acts as a nucleation-promoting factor to stimulate the Arp2/3 complex to mediate actin polymerisation and create patches of actin filaments on early endosomes that may be involved in the production and/or scission of endosomal tubules. The complex is required for the trafficking of specific proteins as actin filaments also mediate myosin-driven short-range movement of proteins within endosomal compartments. The WASH complex is recruited to endosomes by the retromer complex. WASH genes duplicated to multiple chromosomal ends during evolution, and the WASH repertoire of humans, and therefore the number of complex variants, may vary among individuals.

Properties: The complex is maintained in an inactive conformation through inter- and intramolecular interactions that can be disrupted by specific signal inputs leading to release of the inhibited VCA domain of WASHC1 and subsequent activity towards Arp2/3.

Gene Ontology: early endosome membrane (GO:0031901); WASH complex (GO:0071203); regulation of Arp2/3 complex-mediated actin nucleation (GO:0034315); endosomal transport (GO:0016197)

Components:
1. WASHC1 (WASH complex subunit 1, UniProt A8K0Z3)
2. WASHC5 (WASH complex subunit 5, UniProt Q12768)
3. WASHC4 (WASH complex subunit 4, UniProt Q2M389)
4. WASHC3 (WASH complex subunit 3, UniProt Q9Y3C0)
5. WASHC2C (WASH complex subunit 2C, UniProt Q9Y4E1)

Disease: Mental retardation, autosomal recessive 43 (MRT43): A disorder characterized by significantly below average general intellectual functioning associated with impairments in adaptive behavior and manifested during the developmental period. This condition is linked to mutation of WASHC4 protein and destabilization of the WASH complex.
hu.MAP: huMAP3_05454.1
Evidence: biological system reconstruction evidence based on inference from background scientific knowledge used in manual assertion (ECO:0005547)
References: PMID 20498093, PMID 18159949, PMID 23721880